# PLA2G15
Organism: Homo sapiens
Identifier: Q8NCC3
Protein name: Lysosomal phospholipase A and acyltransferase

Regulation collected from pathway and interaction resources:
Binding partners, no direction known: IMMT [HPRD, SPIKE; PMID 16169070, 16713569]

Intercellular roles and location: ecm, extracellular, intracellular, secreted, secreted enzyme, transmembrane